Aluminum Chloride
Salmo salar, Comparative Toxicogenomics Database, MeSH D000077410

Aluminum Chloride results in decreased expression of mRNA:
- CASP3 (PMID 38355023)

Aluminum Chloride results in increased expression of mRNA:
- HSP70 (PMID 38355023)
